adenine and adenosine salvage VI

Organisms with evidence: Arabidopsis thaliana col, Halobacterium salinarum, Homo sapiens Inferred from experiment [Spychala96], Mycoplasma pneumoniae M129
Source: MetaCyc

Identifier: PWY-6619
Pathway class: Adenine and Adenosine Salvage
Expected taxonomic range: Eukaryota; Bacteria; Archaea
References: PMID 5092557, 19329636, 11115893, 17869216, 8577746, 16511094

Summary:
Adenosine nucleotides can be synthesized de novo. In that route AMP (AMP) is synthesized via IMP (IMP) and adenylo-succinate, which is converted to AMP by the action of adenylosuccinate lyase (see superpathway of adenosine nucleotides de novo biosynthesis II). Note that the free base adenine or the ribonucleoside adenosine are not produced via the de novo pathway.

Many organisms can also recycle adenosine nucleotides by a combination of degradation and salvage pathways. The degradation pathways are responsible for the conversion of the nucleotides to the nucleoside (adenosine) and free base form (adenine), and further degradation to compounds that can be catabolized to basic building blocks (for example, see adenosine nucleotides degradation II).

However, both adenosine and adenine can be salvaged by certain enzymes, and be converted back to nucleotide form.

The enzyme adenosine kinase (EC 2.7.1.20) can phosphorylate adenosine directly to the mono-nucleotide AMP. The enzyme has been described in bacteria, yeast, plants and animals [PMID 5092557, 8577746, 11115893, 16511094, 17869216, 19329636].

Other routes from adenosine to AMP involve two steps, and are described in adenine and adenosine salvage I and adenine and adenosine salvage II.

Either of these routes enables the organism to salvage the degradation products of adenosine nucleotides, and recycle them back to nucleotide form.

Reactions in order:
1. adenosine + ATP => H+ + AMP + ADP (EC 2.7.1.20; ADENOSINE-KINASE-RXN)
   enzyme: adenosine kinase [Arabidopsis thaliana], encoded by ADK1 (At3g09820); located in cytosol
   enzyme: adenosine kinase [Homo sapiens], encoded by ADK (P55263); cofactors: Mg2+
   enzyme: adenosine kinase [Arabidopsis thaliana], encoded by ADK2 (At5g03300); inhibited by adenosine; located in cytosol

Genes (3): ADK1, ADK, ADK2
